Adintrevimab (USAN/INN)
KEGG drug D12389

Properties:
* Formula: C6428H9932N1700O2032S40
* Exact mass: 144731.4934
* Mol weight: 144820.48
* Type: Peptide Monoclonal antibody
* Sequence: (Heavy chain) EVQLVESGGG LVKPGGSLRL SCAASGFTFS SYYMNWVRQA PGKGLEWVSS ISEDGYSTYY PDSLKGRFTI SRDSAKNSLY LQMNSLRADD TAVYYCARDF SGHTAWAGTG FEYWGQGTLV TVSSASTKGP SVFPLAPSSK STSGGTAALG CLVKDYFPEP VTVSWNSGAL TSGVHTFPAV LQSSGLYSLS SVVTVPSSSL GTQTYICNVN HKPSNTKVDK RVEPKSCDKT HTCPPCPAPE LLGGPSVFLF PPKPKDTLMI SRTPEVTCVV VDVSHEDPEV KFNWYVDGVE VHNAKTKPRE EQYNSTYRVV SVLTVLHQDW LNGKEYKCKV SNKALPAPIE KTISKAKGQP REPQVYTLPP SREEMTKNQV SLTCLVKGFY PSDIAVEWES NGQPENNYKT TPPVLDSDGS FFLYSKLTVD KSRWQQGNVF SCSVLHEALH AHYTQKSLSL SPGK (Light chain) QSVLTQPPSV SGAPGQRITI SCTGSSSNIG AGYDVHWYQQ LPGTAPKLLI YGSSSRNSGV PDRFSGSKSG TSASLAITGL QAEDEADYYC QSYDSSLSVL YTFGTGTKVT VLGQPKAAPS VTLFPPSSEE LQANKATLVC LISDFYPGAV TVAWKADSSP VKAGVETTTP SKQSNNKYAA SSYLSLTPEQ WKSHRSYSCQ VTHEGSTVEK TVAPTECS (Disulfide bridge: H22-H96, H151-H207, H227-L217, H233-H'233, H236-H'236, H268-H328, H374-H432, H'22-H'96, H'151-H'207, H'227-L'217, H'268-H'328, H'374-H'432, L22-L90, L140-L199, L'22-L'90, L'140-L'199)

Efficacy:
* Antiviral

Targets:
* SARS-CoV-2 spike glycoprotein

Pathways of the targets:
* Viral genome structure (ko03230)
* Coronavirus disease (ko05171)

Class:
* Antiviral
* DG03174  Anti-SARS-CoV-2 agent

Classification:
* Drug groups > Antiviral > DG03174  Anti-SARS-CoV-2 agent
* Antimicrobials > Antivirals > Entry, fusion or uncoating inhibitor > Coronavirus spike protein

Comment:
* The prevention of SARS-CoV-2 infection and the subsequent disease, COVID-19

Cross-references:
* CAS: 2516243-54-0
* PubChem: 497620802
